Possible Homo sapiens genes, matched automatically to the figure's text: SPHK1, S1PR3, S1PR1

Caption: Cancer scenario: Transformation of SphK/S1P/S1PRs signaling. Cancer cells are shown outside of the artery wall. A transverse cut through the artery shows an inside space of the blood vessel filled with blood plasma and blood cells (only erythrocytes are shown), as well as a layer of endothelial cells surrounded by smooth muscle cells. Endothelial cell layer and enlarged single endothelial cell are indicated by a double-ended arrow. Levels of SphK1 expression and activation are high in cancer cells. The regulation of plasma S1P levels and S1P release by blood cells/endothelial cells remain to be confirmed in cancer patients. S1P levels/S1P gradient is hypothetically changed in blood plasma of cancer patients comparing to healthy controls. It is not clear how changed S1P plasma level would influence the level of S1PR expression and signaling. Overactivation and delayed degradation of S1PRs in cancer cells results in reinforced signaling of this pathway and cancer-related pathological consequences including cancer-directed angiogenesis [,,,,,,,,], formation of tumor microenvironment [,,,], transformed metabolism [,], and cancer progression [,,,,,,,]. Arrows indicate the movement of S1P and direction of its effects. The arrow directed from S1P to the endothelial cell indicates that S1P also activates endothelial cell signaling via S1PRs. Question marks indicate the gaps in our knowledge of SphK/S1P/S1PRs axis.
Paper: Expansion of Sphingosine Kinase and Sphingosine-1-Phosphate Receptor Function in Normal and Cancer Cells: From Membrane Restructuring to Mediation of Estrogen Signaling and Stem Cell Programming. Olga A. Sukocheva. Int J Mol Sci. 2018 Feb;19(2):420. PMC5855642, F2
Pathway figure: Transformation of SphK/S1P/S1PRs signaling
